Text mining of the figure suggests these Homo sapiens genes: HIF1AN, HIF1A, OPN1LW, VHL, EP300, ARNT2, ARNT

Caption: Regulatory mechanisms mediating the HIF-related pathway.
Paper: Furan- and Thiophene-2-Carbonyl Amino Acid Derivatives Activate Hypoxia-Inducible Factor via Inhibition of Factor Inhibiting Hypoxia-Inducible Factor-1. Shin-ichi Kawaguchi, et al. Molecules. 2018 Apr;23(4):885. PMC6017830, Figure 1
Pathway figure: Regulatory mechanisms mediating the HIF-related pathway
